Complex: Heterotrimeric G protein complex (GNAS-L, GNB4, GNG11)
Species: Homo sapiens
Database: CORUM
Description: GNAS is alternatively spliced, the variant in this complex is GNAS-L.
Synonyms: GNAS-L-GNB4-GNG11 complex; G protein alpha-beta-gamma trimer; G-protein alpha(s)-L-beta4-gamma11 complex
Functions: heterotrimeric G-protein complex; signal transduction; regulation of G protein-coupled receptor signaling pathway
Cell line: Sf9 cells
Purification: coimmunoprecipitation
Reference: PMID 25733868

Subunits (3):
- GNAS (GNAS complex locus): Guanine nucleotide-binding protein G(s) subunit alpha isoforms short
- GNB4 (G protein subunit beta 4): Guanine nucleotide-binding protein subunit beta-4
- GNG11 (G protein subunit gamma 11): Guanine nucleotide-binding protein G(I)/G(S)/G(O) subunit gamma-11
